L13_leader regulon
Streptococcus mutans UA159, RegPrecise 3

Biological process: Ribosome biogenesis
Regulator family: RF00555
Regulog: L13_leader - Streptococcaceae
Regulator type: RNA regulatory element
Size: 2 genes in 1 operons
Method: comparative genomics reconstruction; positions are relative to the first gene's start codon

Regulated operons:
Operon rplM-rpsI
  Element: GTATTGTTTGCCCCA... at -98 (score 55.8)
  rplM (SMU.169): LSU ribosomal protein L13p (L13Ae)
  rpsI (SMU.170): SSU ribosomal protein S9p (S16e)
